Type: small molecule
Organism: Homo sapiens

Curated causal relations that act on it:
PNP (Purine nucleoside phosphorylase) up-regulates the quantity of [this small molecule] by chemical modification.
  Evidence (PMID 35063692; Homo sapiens): Purine nucleoside phosphorylase (PNP) is a key enzyme in the purine salvage pathway. Inosine and guanosine and the respective deoxynucleosides are substrates of this enzyme. Adenosine and deoxyadenosine are mainly deaminated by adenosine deaminase respectively to inosine and deoxyinosine which are in turn catabolized by PNP

guanine (small molecule) up-regulates the quantity of [this small molecule] as its precursor.
  Evidence (PMID 35063692; Homo sapiens): Purine nucleoside phosphorylase (PNP) is a key enzyme in the purine salvage pathway. Inosine and guanosine and the respective deoxynucleosides are substrates of this enzyme. Adenosine and deoxyadenosine are mainly deaminated by adenosine deaminase respectively to inosine and deoxyinosine which are in turn catabolized by PNP

DCK (Deoxycytidine kinase) down-regulates the quantity of [this small molecule] by chemical modification.
  Evidence (PMID 20637175; Homo sapiens): Human deoxycytidine kinase (dCK4; EC 2.7.1.74) catalyzes the phosphorylation of 2′-deoxycytidine (dCyd), 2′-deoxyadenosine and 2′-deoxyguanosine to their corresponding monophosphate forms, using ATP or UTP as phosphoryl donors. This reaction is the first and rate-limiting step of the deoxyribonucleoside salvage pathway, which provides deoxynucleoside triphosphates for DNA replication and repair as an alternative to de novo nucleotide synthesis

DGUOK (Deoxyguanosine kinase, mitochondrial) down-regulates the quantity of [this small molecule] by chemical modification.
  Evidence (PMID 17073823; Homo sapiens): DGUOK [dG (deoxyguanosine) kinase] is one of the two mitochondrial deoxynucleoside salvage pathway enzymes involved in precursor synthesis for mtDNA (mitochondrial DNA) replication. DGUOK is responsible for the initial rate-limiting phosphorylation of the purine deoxynucleosides, using a nucleoside triphosphate as phosphate donor.

Regulated entity: 2'-deoxyguanosine
Identifier: CHEBI:17172